# Meropenem and vaborbactam
KEGG drug D11015
Also called: Vabomere (TN)

Properties:
- Component: (Meropenem | Meropenem), Vaborbactam

Efficacy:
- Antibacterial

Interactions:
- Drug interaction

Classification:
- Anatomical Therapeutic Chemical (ATC) classification > J ANTIINFECTIVES FOR SYSTEMIC USE > J01 ANTIBACTERIALS FOR SYSTEMIC USE > J01D OTHER BETA-LACTAM ANTIBACTERIALS > J01DH Carbapenems > J01DH52 Meropenem and vaborbactam
- USP drug classification > Antibacterials > Carbapenems > Meropenem/ Vaborbactam
- Antimicrobials > Antibacterials > Cell wall biosynthesis inhibitor, beta-lactam > Carbapenem
- Antimicrobials abbreviations > Antibacterials > Cell wall biosynthesis inhibitor, beta-lactam > Carbapenem
- New drug approvals in the USA [br08319.html] > New molecular entities and new therapeutic biological products
- New drug approvals in Europe [br08329.html] > European public assessment reports (EPAR) authorised medicine
- New drug approvals in the USA, Europe and Japan [br08328.html] > Approval dates by FDA, EMA and PMDA

Comment:
- Treatment of complicated urinary tract infections
- ATC code: J01DH52
- Product: D11015<US>

Cross-references:
- PubChem: 348350487
